# methyl-(2E,6E)-(10R,11S)-10,11-epoxy-3,7,11-trimethyl-trideca-2,6-dienoate acylhydrolase
KEGG reaction R04608

[Equation]
Juvenile hormone II + H2O <=> Juvenile hormone II acid + Methanol

[Compounds]
* H2O (C00001, H2O)
* Methanol (C00132, CH4O)
* Juvenile hormone II acid (C04834, C16H26O3)
* Juvenile hormone II (C04867, C17H28O3)

[Substrate-product pairs]
* Juvenile hormone II acid / Juvenile hormone II (RC00460)
* Methanol / Juvenile hormone II (RC00461)

[Enzymes]
* juvenile-hormone esterase (EC 3.1.1.59)

[Comment]
* juvenile hormone esterase

[Cross-references]
* RHEA: 16396
